Organism: Pseudomonas entomophila (strain DSM 28517 / CCUG 61470 / CECT 7985 / L48)

Sub-pathway: phosphatidylethanolamine from CDP-diacylglycerol
Step 2 of 2: Phosphatidylserine decarboxylase proenzyme, gene psd (PSEEN4961), UniProt Q1I433, EC 4.1.1.65
  a 1,2-diacyl-sn-glycero-3-phospho-L-serine + H(+) = a 1,2-diacyl-sn-glycero-3-phosphoethanolamine + CO2 [RHEA:20828]
  Cofactors: pyruvate
  Location: Cell membrane; Peripheral membrane protein
  Evidence for the pathway: by sequence model

Pathway: phosphatidylethanolamine biosynthesis (phospholipid metabolism) in Pseudomonas entomophila (strain DSM 28517 / CCUG 61470 / CECT 7985 / L48).
